Possible Mus musculus genes, matched automatically to the figure's text: mc, te, Tet2

Caption: Proposed methyltransferase (DNMT)–ten-eleven translocation 2 (TET2) pathway for modulating bisphenol A (BPA)- or bisphenol S (BPS)-stimulated proliferation in breast cancer cells. Note: E, estrogen; ER, estrogen receptor; , DNA 5-hydroxymethylcytosine; , DNA 5-methylcytosine m5C; P, phosphorylation.
Paper: Role of TET Dioxygenases and DNA Hydroxymethylation in Bisphenols-Stimulated Proliferation of Breast Cancer Cells. Zhe Li, et al. Environ Health Perspect. 2020 Feb;128(2):027008. PMC7064327, F9
Pathway figure: Proposed  methyltransferase (DNMT)–ten-eleven translocation 2 (TET2) pathway for modulating bisphenol A (BPA)- or bisphenol S (BPS)-stimulated proliferation in  breast cancer cells
